2-Methylbutyryl-CoA (cpd00760) in ModelSEED biochemistry

formula C26H40N7O17P3S, charge -4, mass 848.0; SMILES CCC(C)C(=O)SCCNC(=O)CCNC(=O)[C@H](O)C(C)(C)COP(=O)([O-])OP(=O)([O-])OC[C@H]1O[C@@H](n2cnc3c(N)ncnc32)[C@H](O)[C@@H]1OP(=O)([O-])[O-]; InChIKey LYNVNYDEQMMNMZ-XGXNYEOVSA-J

Synonyms: (2S)-2-methyl-butyryl-CoA; (2S)-2-methylbutanoyl-CoA; (2S)-2-methylbutyryl-CoA; (2S)-alpha-methylbutanoyl-CoA; (2S)-alpha-methylbutyryl-CoA; (S)-2-methylbutanoyl-coenzyme A(4-); (S)-2-methylbutyryl-CoA(4-); (S)-2-methylbutyryl-coenzyme A(4-)

KEGG C01033; MetaCyc 2-METHYL-BUTYRYL-COA; ChEBI 57336, 88166; BiGG 2mbcoa

Formed in:
- NADH + H+ + Tiglyl-CoA => NAD + 2-Methylbutyryl-CoA (rxn02267, EC 1.3.1.52)
- NAD + CoA + 3MOP <=> NADH + CO2 + 2-Methylbutyryl-CoA (rxn02269, EC 1.2.1.-, 1.2.1.25)
- FADH2 + Tiglyl-CoA => FAD + 2-Methylbutyryl-CoA (rxn02270, EC 1.3.99.12)
- CoA + 3MOP + 2 Oxidizedferredoxin <=> CO2 + H+ + 2-Methylbutyryl-CoA + 2 Reducedferredoxin (rxn14109, EC 1.2.7.7)
- CoA + BCAA-dehydrogenase-2MB-DH-lipoyl <=> 2-Methylbutyryl-CoA + BCAA-dehydrogenase-DH-lipoyl (rxn20183, EC 2.3.1.168)
- 2-Methylbutyryl-CoA [inside] <=> 2-Methylbutyryl-CoA [outside] (rxn33257)
- CoA + 3MOP + 2 Oxidized-ferredoxins <=> CO2 + H+ + 2-Methylbutyryl-CoA + 2 Reduced-ferredoxins (rxn41988)
- ATP + CoA + 2-Methylbutyrate <=> PPi + AMP + 2-Methylbutyryl-CoA (rxn48520)
Consumed in:
- O2 + 2 2-Methylbutyryl-CoA => 2 H2O + 2 Tiglyl-CoA (rxn02268, EC 1.3.99.2)
- Dihydrolipoamide + 2-Methylbutyryl-CoA <=> CoA + S-(2-Methylbutanoyl)-dihydrolipoamide (rxn02271, EC 2.3.1.168)
- 7 Malonyl-CoA + 2-Methylbutyryl-CoA + 5 Methylmalonyl-CoA <=> 13 CoA + 12 CO2 + 6,8a-Seco-6,8a-deoxy-5-oxoavermectin ''2a'' aglycone (rxn04341)
- 7 Malonyl-CoA + 2-Methylbutyryl-CoA + 5 Methylmalonyl-CoA <=> 13 CoA + 12 CO2 + 6,8a-Seco-6,8a-deoxy-5-oxoavermectin ''1a'' aglycone (rxn04342)
- 12 NADPH + 17 H+ + 6 Malonyl-CoA + 2-Methylbutyryl-CoA <=> 5 H2O + 12 NADP + 7 CoA + 6 CO2 + fa12 (rxn05276)
- 10 NADPH + 14 H+ + 5 Malonyl-CoA + 2-Methylbutyryl-CoA <=> 4 H2O + 10 NADP + 6 CoA + 5 CO2 + fa4 (rxn05279)
- 2-Methylbutyryl-CoA + ACP <=> CoA + H+ + 2-methylbutyryl-ACP (rxn05358, EC 2.3.1.0)
- 2-Methylbutyryl-CoA + A <=> Tiglyl-CoA + AH2 (rxn06334, EC 1.3.8.1, 1.3.99.12)
- Dihydrolipoamide + 2-Methylbutyryl-CoA <=> CoA + H+ + S-(2-Methylbutanoyl)-dihydrolipoamide-E (rxn06335, EC 2.3.1.168)
- 2-Methylbutyryl-CoA <=> Branched chain fatty acid (rxn06336)
- 11 NADPH + 16 H+ + 6 Malonyl-CoA + 2-Methylbutyryl-CoA <=> 5 H2O + 11 NADP + 7 CoA + 6 CO2 + Fatty acid (Anteiso-C17:1) (rxn10026)
- 14 NADPH + 20 H+ + 7 Malonyl-CoA + 2-Methylbutyryl-CoA <=> 6 H2O + 14 NADP + 8 CoA + 7 CO2 + Fatty Acid (Anteiso-C19:0) (rxn10863)
- FAD + 2-Methylbutyryl-CoA <=> FADH2 + tigyl-CoA (rxn11035)
- FAD + H+ + 2-Methylbutyryl-CoA <=> FADH2 + M_2Methyl_but_2_enoyl_CoA (rxn11384)
- 9 NADPH + 21 H+ + 7 Malonyl-CoA + 2-Methylbutyryl-CoA + 5 Methylmalonyl-CoA => 5 H2O + 9 NADP + 13 CoA + 12 CO2 + 6,8a-Seco-6,8a-deoxy-5-oxoavermectin ''2a'' aglycone (rxn15622)
- 9 NADPH + 21 H+ + 7 Malonyl-CoA + 2-Methylbutyryl-CoA + 5 L-methylmalonyl-CoA => 5 H2O + 9 NADP + 13 CoA + 12 CO2 + 6,8a-Seco-6,8a-deoxy-5-oxoavermectin ''2a'' aglycone (rxn15623)
- 9 NADPH + 21 H+ + 7 Malonyl-CoA + 2-Methylbutyryl-CoA + 5 Methylmalonyl-CoA => 6 H2O + 9 NADP + 13 CoA + 12 CO2 + 6,8a-Seco-6,8a-deoxy-5-oxoavermectin ''1a'' aglycone (rxn15624)
- 9 NADPH + 21 H+ + 7 Malonyl-CoA + 2-Methylbutyryl-CoA + 5 L-methylmalonyl-CoA => 6 H2O + 9 NADP + 13 CoA + 12 CO2 + 6,8a-Seco-6,8a-deoxy-5-oxoavermectin ''1a'' aglycone (rxn15625)
- 2-Methylbutyryl-CoA + ETF-Oxidized <=> Tiglyl-CoA + ETF-Reduced (rxn17390, EC 1.3.8.-, 1.3.8.5)
- FAD + 4 H+ + 2-Methylbutyryl-CoA <=> FADH2 + tiglyl-CoA (rxn27498, EC 1.3.99.12)
- 2-Methylbutyryl-CoA + Acceptor <=> Donor-H2 + tiglyl-CoA (rxn27499, EC 1.3.99.12)
- 2-Methylbutyryl-CoA + Electron-transferring flavoprotein <=> H+ + Tiglyl-CoA + Reduced electron-transferring flavoprotein (rxn39380, EC 1.3.8.5)
- H2O + 2-Methylbutyryl-CoA => CoA + H+ + 2-Methylbutyrate (rxn42485)
- 2-Methylbutyryl-CoA + Acceptor <=> Donor-H2 + 2-methyl-3-butenoyl-CoA (rxn43175)
- 3 H+ + 3 Malonyl-CoA + 2-Methylbutyryl-CoA => 4 CoA + 3 CO2 + Multifidol (rxn46188)
- 2-Methylbutyryl-CoA + Acceptor <=> Tiglyl-CoA + Donor-H2 (rxn46716, EC 1.3.99.12)
- 2-Methylbutyryl-CoA + Sulfur-Acceptors <=> 2 H+ + Donor-H2 + 2-methylbut-2-enoyl-CoA (rxn48819)
- H+ + 2-Methylbutyryl-CoA + Malonyl-acyl-carrierprotein- <=> CoA + CO2 + (4S)-4-methyl-3-oxohexanoyl-[ACP] (rxn51520)
- H+ + 2-Methylbutyryl-CoA + oxidized [electron-transfer flavoprotein] <=> Tiglyl-CoA + Reduced electron-transferring flavoprotein (rxn51792)
- Carnitine + 2-Methylbutyryl-CoA <=> CoA + O-2-methylbutanoyl-(R)-carnitine (rxn51999)
- Ethanol + 2-Methylbutyryl-CoA <=> CoA + ethyl 2-methylbutanoate (rxn55870)
- 2-Methylbutyryl-CoA + hexanol <=> CoA + hexyl 2-methylbutanoate (rxn55872)
- H+ + 2-Methylbutyryl-CoA + Malonyl-acyl-carrierprotein- <=> CoA + CO2 + a (4S)-4-methyl-3-oxohhexanoyl-[acp] (rxn57853)
- 2-Methylbutyryl-CoA + sucrose-2-(2-methyl)butyryl-4-(2-methyl)butyryl-3-(6-methyl)heptanoate <=> CoA + sucrose-2-(2-methyl)butyryl-4-(2-methyl)butyryl-3-(6-methyl)heptanoyl-6-(2-methyl)butyrate (rxn58156)
- 2-Methylbutyryl-CoA + D-alanyl-3-O-methylprotoansatrienin => CoA + H+ + trienomycin B (rxn59571)
- 2-Methylbutyryl-CoA + sucrose-2-(2-methyl)butyryl-4-(2-methyl)butyryl-3-(5-methyl)hexanoate <=> CoA + sucrose-2-(2-methyl)butyryl-4-(2-methyl)butyryl-3-(5-methyl)hexanoyl-6-(2-methyl)butyrate (rxn59768)
- 2-Methylbutyryl-CoA + sucrose mono-4-isovalerate <=> CoA + sucrose-3-(2-methylbutyryl)-4-isovalerate (rxn59902)
- Sucrose + 2-Methylbutyryl-CoA <=> CoA + sucrose mono-4-(2-methyl)butanoate (rxn60214)
- 2-Methylbutyryl-CoA + sucrose-3-lauroyl-4-isovalerate <=> CoA + sucrose-3-lauroyl-4-isovaleroyl-3'-isovalerate (rxn60666)
- 2-Methylbutyryl-CoA + sucrose-2-(2-methyl)butyryl-4-(2-methyl)butyryl-3-(4-methyl)pentanoate <=> CoA + sucrose-2-(2-methyl)butyryl-4-(2-methyl)butyryl-3-(4-methyl)pentanoyl-6-(2-methyl)butyrate (rxn60689)